A KEGG ortholog group

[Functional classification]
  KEGG Orthology (KO) > Brite Hierarchies > Protein families: signaling and cellular processes > Secretion system
  Secretion system > Chaperone-usher system > P pilus assembly protein

The ortholog described above: minor pilin subunit PapK
KEGG ortholog K12523
Symbol: papK

[References]
  Remaut H et al. Fiber formation across the bacterial outer membrane by the chaperone/usher pathway. Cell 133:640-52 (2008) doi:10.1016/j.cell.2008.03.033
